MNXR145153: dihydromethanoterin reductase

Reaction: 5,6,7,8-tetrahydromethanopterin + oxidized coenzyme F420-2 = 7,8-dihydromethanopterin + Coenzyme ferredoxin 420-2 (reduced)
Not balanced or not checked.

The same reaction in each source database:
- ModelSEED rxn10540 (dihydromethanoterin reductase; H2MPTR): 7,8-Dihydromethanopterin + coenzyme ferredoxin 420-2 (reduced) = H4MPT + coenzyme ferredoxin 420-2 (oxidized)
